ANXA5: innate immunity interactions
Curated in InnateDB. Organism: Homo sapiens.

- ANXA5 physically associates with PLA2G4A (physical association). anti bait coimmunoprecipitation, platelet, PMID 10704651